Pathway figure: Anesthesia-induced pathways of neuronal apoptosis.Anesthesia induces apoptosis by seven different pathways
Paper: Anesthesia-induced neurotoxicity in an animal model of the developing brain: mechanism and therapies. Maiko Satomoto, et al. Neural Regen Res. 2016 Sep;11(9):1407-1408. PMC5090835, F1
Text mining of the figure suggests these Homo sapiens genes: FAS, BDNF, CAT

Caption: Anesthesia-induced pathways of neuronal apoptosis.Anesthesia induces apoptosis by seven different pathways. (1) Mitochondrial pathway. Anesthesia induces excessive production of reactive oxygen species (ROS). This damages mitochondria, causing them to release cytochrome c and activate the apoptotic pathway. (2) Endoplasmic reticulum (ER) pathway. This involves anesthesia-induced activation of inositol 1,4,5-trisphosphate (IP3) receptors, leading to excessive Ca2+ release and subsequent downregulation of the mitochondrial anti-apoptotic protein BCL-XL. (3) γ-Aminobutyric acid (GABA) pathway. The developmental transition from depolarizing to hyperpolarizing GABA-mediated neurotransmission is primarily mediated by an increase in the amount of the potassium-chloride cotransporter 2 (KCC2) during the brain growth spurt (BGS). (4) Death pathway. Anesthesia activates Fas protein, which induces apoptosis. (5) Inflammatory pathway. Inflammation involves anesthesia-induced neurotoxicity. (6) Pro-brain-derived neurotrophic factor (proBDNF) pathway. ProBDNF is involved in synaptogenesis and can induce neuronal apoptosis via p75 neurotrophic receptors. Neuronal activity stimulates tissue plasminogen activator (tPA) to convert plasminogen to the protease plasmin, which in turn cleaves proBDNF into mature BDNF (mBDNF). Anesthetics suppress tPA release from neurons, enhance p75 signaling, and reduce synapses, resulting in apoptosis. (7) Extracellular signal-regulated kinase (ERK) pathway. Anesthesia suppresses ERK phosphorylation. Apoptosis is caused by the inhibition of ERK phosphorylation during the BGS.
